Heme O biosynthesis in Rhizobium meliloti (strain 1021) (Ensifer meliloti) (Sinorhizobium meliloti)

Class: Porphyrin-containing compound metabolism

Sub-pathway: heme O from protoheme
Step 1 of 1: Protoheme IX farnesyltransferase, gene ctaB (R00906), UniProt Q92RG8, EC 2.5.1.141
  heme b + (2E,6E)-farnesyl diphosphate + H2O = Fe(II)-heme o + diphosphate [RHEA:28070]
  Location: Cell inner membrane; Multi-pass membrane protein
  Evidence for the pathway: by sequence model
